Organism: Lysinibacillus sphaericus (strain C3-41)

Member: Cyclic pyranopterin monophosphate synthase, gene moaC (Bsph_3320), UniProt B1HQT3, EC 4.6.1.17
  (8S)-3',8-cyclo-7,8-dihydroguanosine 5'-triphosphate = cyclic pyranopterin phosphate + diphosphate [RHEA:49580]
  Evidence for the pathway: by sequence model

Pathway: molybdopterin biosynthesis (cofactor biosynthesis) in Lysinibacillus sphaericus (strain C3-41).
